SUF11 (SGD:S000006688)
GO-CAM causal activity model. Organism: Saccharomyces cerevisiae S288C.

Annotated activities:
- SUF11 acts in translational elongation [curator inference: PMID 9023104]
- SUF11 has triplet codon-amino acid adaptor activity [match to sequence model: PMID 9023104]
Other statements:
- SUF11 (located in cytosol) [curator inference: PMID 9023104]